Relations of Homo sapiens RPL4P5 in Comparative Toxicogenomics Database, through Pathway Commons

RPL4P5 is affected by chloropicrin [PMID 26352163]; ethanol [PMID 29432896].